MMP10
Organism: Homo sapiens
Modification: cleavage
Protein name: Stromelysin-2

Substrates and sites (the sources may list a subunit or partner of the modifying enzyme):
HAPLN1: His31 [SIGNOR; PMID 7694569]; Leu40 [SIGNOR; PMID 7694569]